Relations of Homo sapiens KIRREL2 in Comparative Toxicogenomics Database, through Pathway Commons
This database curates links between chemicals and genes. Its gene-to-gene pairs are inferred by rule, often only because both genes are linked to the same chemical, so the cited papers may not show a direct effect.

KIRREL2 has its expression controlled by NOG [PMID 27188386].
KIRREL2 is affected by 2-palmitoylglycerol [PMID 37199045]; Aflatoxin B2 alpha [PMID 30157460]; Arsenic [PMID 25304211]; CGP 52608 [PMID 28238834]; Licochalcone B [PMID 33647349]; N(alpha)-methyl-L-tryptophan [PMID 31054353]; S-(1,2-dichlorovinyl)-L-cysteine [PMID 33725128]; acrylamide [PMID 32763439]; aflatoxin B1 [PMID 21641981, 27153756]; aldehyde [PMID 25014914]; benzo[a]pyrene [PMID 21871943, 22316170, 26238291, 27901495]; bis(2-ethylhexyl) phthalate [PMID 31163220]; butanal [PMID 26079696]; copper(II) sulfate [PMID 19549813]; dorsomorphin [PMID 27188386]; folic acid [PMID 21867686]; methylmercury chloride [PMID 28001369]; niclosamide [PMID 36318118]; p-chloromercuribenzoic acid [PMID 26272509, 27188386]; paraoxon [PMID 24413757]; pentanal [PMID 26079696]; phenylmercury acetate [PMID 26272509, 27188386]; propanal [PMID 26079696]; silicon dioxide [PMID 25895662]; urethane [PMID 28818685].
KIRREL2 is in a complex with RORA.